STEROID METABOLISM in Cricetulus griseus
Subsystem of iCHOv1, a genome-scale metabolic model of Cricetulus griseus. It holds 64 reactions and 40 genes.

1. 5alpha-Dihydrotestosterone sulfotransferase (5ADTSTSTERONESULT)
   5alpha-Dihydrotestosterone + 3'-Phosphoadenylyl sulfate => 5alpha-Dihydrotestosterone sulfate + H+ + Adenosine 3',5'-bisphosphate  (cytosol)
   Genes: LOC100753164 or LOC100751624 or LOC100751331 or LOC100751913

2. 3 beta-hydroxysteroid dehydrogenase/delta 5-->4-isomerase type I (HSD3B13), EC 5.3.3.1
   17alpha-Hydroxypregnenolone + NAD+ => 17alpha-Hydroxyprogesterone + H+ + NADH  (cytosol)
   Genes: 103163008 or LOC100770922

3. RE1096 (RE1096C)
   17alpha-Hydroxyprogesterone + NADPH + O2 => Acetate + Androst-4-ene-3,17-dione + H2O + NADP+  (cytosol)

4. 17Beta-Estradiol 17-Dehydrogenase (RE2766C), EC 1.1.1.64
   NADP+ + Tststerone c <=> Androst-4-ene-3,17-dione + H+ + NADPH  (cytosol)
   Genes: Hsd17b2 or Hsd17b8 or LOC100762147

5. 11-beta-hydroxysteroid dehydrogenase type 1 (HSD11B1r), EC 1.1.1.146
   Cortsn r + H+ + NADPH <=> Crtsl c + NADP+  (endoplasmic reticulum)
   Genes: Hsd11b1

6. 11-beta-hydroxysteroid dehydrogenase type 2 (HSD11B2r), EC 1.1.1.146
   Cortsn r + H+ + NADH <=> Crtsl c + NAD+  (endoplasmic reticulum)
   Genes: Hsd11b2

7. RE2768 (RE2768R)
   Crtsl c + H+ + NADPH => 11beta-Hydroxyandrost-4-ene-3,17-dione + Acetaldehyde + H2O + NADP+  (endoplasmic reticulum)
   Genes: LOC100758683 and Por

8. Cytochrome P450 11A1, mitochondrial [Precursor] (P45011A1m)
   Chsterol c + H+ + NADPH + 2 O2 => 4-Methylpentanal + 2 H2O + NADP+ + Prgnlone c  (mitochondria)
   Genes: LOC100752606 and Fdxr and Fdx1

9. Steroid 11-beta-hydroxylase (P45011B11m)
   11-Deoxycorticosterone + H+ + NADPH + O2 => Corticosterone + H2O + NADP+  (mitochondria)
   Genes: LOC100768882 and Fdxr

10. Steroid 11-beta-hydroxylase (P45011B12m), EC 1.14.15.4
   11docrtsl c + H+ + NADPH + O2 => Crtsl c + H2O + NADP+  (mitochondria)
   Genes: LOC100768882 and Fdxr

11. RE2768 (RE2768M)
   Crtsl c + H+ + 2 NADPH + O2 => 11beta-Hydroxyandrost-4-ene-3,17-dione + Acetate + 2 H2O + 2 NADP+  (mitochondria)

12. Steroid 11-beta-hydroxylase (P45011B21m)
   11-Deoxycorticosterone + H+ + NADPH + 2 O2 => Aldstrn c + 2 H2O + NADP+  (mitochondria)
   Genes: LOC100768882 and Fdxr

13. RE1096 (RE1096M)
   17alpha-Hydroxyprogesterone + NADPH + O2 => Acetate + Androst-4-ene-3,17-dione + H2O + NADP+  (mitochondria)
   Genes: LOC100758683 and Por

14. RE1134 (RE1134C)
   17alpha-Hydroxypregnenolone + NADPH + O2 => Acetate + Dehydroepiandrosterone + H2O + NADP+  (cytosol)

15. Dehydroepiandrosterone sulfotransferase (DHEASULT), EC 2.8.2.15, 2.8.2.2
   Dehydroepiandrosterone + 3'-Phosphoadenylyl sulfate => Dehydroepiandrosterone sulfate + H+ + Adenosine 3',5'-bisphosphate  (cytosol)

16. Steryl-sulfatase (STS1), EC 3.1.6.2
   Dehydroepiandrosterone sulfate + H2O => Dehydroepiandrosterone + H+ + Sulfate  (cytosol)

17. RE1134 (RE1134M)
   17alpha-Hydroxypregnenolone + NADPH + O2 => Acetate + Dehydroepiandrosterone + H2O + NADP+  (mitochondria)
   Genes: LOC100758683 and Por

18. RE2768 (RE2768C)
   Crtsl c + H+ + 2 NADPH + O2 => 11beta-Hydroxyandrost-4-ene-3,17-dione + Acetate + 2 H2O + 2 NADP+  (cytosol)

19. Steryl-sulfatase (STS1r), EC 3.1.6.2
   Dehydroepiandrosterone sulfate + H2O => Dehydroepiandrosterone + H+ + Sulfate  (endoplasmic reticulum)

20. 3 beta-hydroxysteroid dehydrogenase/delta 5-->4-isomerase type I (HSD3B12r), EC 5.3.3.1
   Dehydroepiandrosterone + NAD+ => Androst-4-ene-3,17-dione + H+ + NADH  (endoplasmic reticulum)
   Genes: LOC100772588 or LOC100770922

21. 17-beta-hydroxysteroid dehydrogenase (HSD17B2r), EC 1.1.1.51
   Androst-4-ene-3,17-dione + H+ + NADH => NAD+ + Tststerone c  (endoplasmic reticulum)
   Genes: Hsd17b2

22. Aromatase (P45019A2r)
   NADPH + 2 O2 + Tststerone c => Estradiol c + Formate + 2 H2O + NADP+  (endoplasmic reticulum)
   Genes: LOC100769024

23. Cytochrome P450 1B1 (P4501B1r)
   Estradiol c + H+ + NADPH + O2 => H2O + 4,17 dihydroxy estradiol + NADP+  (endoplasmic reticulum)
   Genes: (LOC100759241 and Por) or (LOC100766524 and Por) or (LOC100751269 and Por)

24. UDP-glucuronosyltransferase 1-10 precursor, microsomal (UGT1A6r), EC 2.4.1.17
   Estradiol c + UDP-D-glucuronate => 17beta-estradiol 3-glucosiduronic acid + UDP  (endoplasmic reticulum)
   Genes: LOC100755423 or LOC100762963

25. Cytochrome p450 P450 3A43 (P4503A43r), EC 1.14.14.1
   H+ + NADPH + O2 + Tststerone c => H2O + NADP+ + W hydroxy testosterone; 19-Hydroxytestosterone  (endoplasmic reticulum)
   Genes: LOC100769024

26. Cytochrome p450 P450 3A7 (P4503A7r)
   H+ + NADPH + O2 + Tststerone c => 6 beta hydroxy testosterone + H2O + NADP+  (endoplasmic reticulum)
   Genes: LOC100766524

27. 3-oxo-5-alpha-steroid 4-dehydrogenase (SR5ARr), EC 1.3.1.3
   H+ + NADPH + Tststerone c => 5alpha-Dihydrotestosterone + NADP+  (endoplasmic reticulum)
   Genes: Srd5a1 or Srd5a2

28. UDP-glucuronosyltransferase 1-10 precursor, microsomal (UGT1A9r)
   5alpha-Dihydrotestosterone + UDP-D-glucuronate => 5alpha-Dihydrotestosterone glucuronide + UDP  (endoplasmic reticulum)
   Genes: LOC100751325 or LOC103163585 or LOC100763430 or LOC100750340 or LOC100762380

29. UDP-glucuronosyltransferase 1-10 precursor, microsomal (UGT1A4r), EC 2.4.1.17
   Tststerone c + UDP-D-glucuronate => Testosterone 3-glucosiduronic acid + UDP  (endoplasmic reticulum)
   Genes: LOC100755423 or LOC100762380 or LOC100750340 or LOC100763538

30. Testicular 17-beta-hydroxysteroid dehydrogenase (HSD17B3r), EC 1.1.1.64
   Androst-4-ene-3,17-dione + H+ + NADPH => NADP+ + Tststerone c  (endoplasmic reticulum)
   Genes: Hsd17b3

31. Aromatase (P45019A1r)
   Androst-4-ene-3,17-dione + NADPH + 2 O2 => Estrone cytosol + Formate + 2 H2O + NADP+  (endoplasmic reticulum)
   Genes: LOC100769024

32. Testicular 17-beta-hydroxysteroid dehydrogenase (HSD17B7r), EC 1.1.1.51, 1.1.1.62
   Estrone cytosol + H+ + NADPH => Estradiol c + NADP+  (endoplasmic reticulum)
   Genes: Hsd17b7

33. 17-beta-hydroxysteroid dehydrogenase (HSD17B8r), EC 1.1.1.51, 1.1.1.62
   Estrone cytosol + H+ + NADH => Estradiol c + NAD+  (endoplasmic reticulum)
   Genes: Hsd17b2

34. UDP-glucuronosyltransferase 1-10 precursor, microsomal (UGT1A1r), EC 2.4.1.17
   Estrone cytosol + UDP-D-glucuronate => Estrone 3-glucosiduronic acid + UDP  (endoplasmic reticulum)
   Genes: LOC100755423

35. 3-oxo-5-alpha-steroid 4-dehydrogenase (SR5AR2r), EC 1.3.1.22
   Androst-4-ene-3,17-dione + H+ + NADPH => 5alpha-androstane-3,17-dione + NADP+  (endoplasmic reticulum)
   Genes: Srd5a1 or Srd5a2

36. 3 alpha-hydroxysteroid dehydrogenase (type 3) (HSD3A1r), EC 1.1.1.50
   5alpha-androstane-3,17-dione + H+ + NADH <=> Andrstrn c + NAD+  (endoplasmic reticulum)
   Genes: LOC100762147

37. 3 alpha-hydroxysteroid dehydrogenase (type 3) (HSD3A2r), EC 1.1.1.50
   5alpha-androstane-3,17-dione + H+ + NADPH <=> Andrstrn c + NADP+  (endoplasmic reticulum)
   Genes: LOC100762147

38. 17-beta-hydroxysteroid dehydrogenase (type 7) (HSD17B9r)
   Andrstrn c + H+ + NADPH + 1.5 O2 => 16alpha-hydroxydehydroepiandrosterone + 2 H2O + NADP+  (endoplasmic reticulum)
   Genes: Hsd17b7

39. UDP-glucuronosyltransferase 1-10 precursor, microsomal (UGT1A3r), EC 2.4.1.17
   Andrstrn c + UDP-D-glucuronate => Androsterone glucuronide + UDP  (endoplasmic reticulum)
   Genes: LOC100763538 or LOC100762380 or LOC100751325 or LOC100751798 or LOC100763430 or LOC103163585

40. Steryl-sulfatase (STS3r), EC 3.1.6.2
   Cholesterol sulfate + H2O <=> Chsterol c + H+ + Sulfate  (endoplasmic reticulum)

41. Steryl-sulfatase (STS4r), EC 3.1.6.2
   H2O + Pregnenolone sulfate <=> H+ + Prgnlone c + Sulfate  (endoplasmic reticulum)

42. 3 beta-hydroxysteroid dehydrogenase/delta 5-->4-isomerase type I (HSD3B11r), EC 5.3.3.1
   NAD+ + Prgnlone c => H+ + NADH + Prgstrn c  (endoplasmic reticulum)
   Genes: LOC100772588 or LOC100770922

43. Cytochrome P450 17A1 (P45017A3r), EC 1.14.99.9
   H+ + NADPH + O2 + Prgstrn c => 17alpha-Hydroxyprogesterone + H2O + NADP+  (endoplasmic reticulum)
   Genes: LOC100758683

44. Cytochrome P450 17A1 (P45017A4r_cho)
   17alpha-Hydroxyprogesterone + NADPH + O2 => Acetate + Androst-4-ene-3,17-dione + H2O + NADP+  (endoplasmic reticulum)
   Genes: LOC100758683 and Por

45. Steroid 21-hydroxylase (P45021A2r), EC 1.14.13
   17alpha-Hydroxyprogesterone + H+ + NADPH + O2 => 11docrtsl c + H2O + NADP+  (endoplasmic reticulum)
   Genes: LOC100767691

46. Steroid 21-hydroxylase (P45021A1r), EC 1.14.13
   H+ + NADPH + O2 + Prgstrn c => 11-Deoxycorticosterone + H2O + NADP+  (endoplasmic reticulum)
   Genes: LOC100767691

47. Cytochrome P450 17A1 (P45017A1r), EC 1.14.99.9
   H+ + NADPH + O2 + Prgnlone c => 17alpha-Hydroxypregnenolone + H2O + NADP+  (endoplasmic reticulum)
   Genes: LOC100758683

48. 3 beta-hydroxysteroid dehydrogenase/delta 5-->4-isomerase type I (HSD3B13r), EC 5.3.3.1
   17alpha-Hydroxypregnenolone + NAD+ => 17alpha-Hydroxyprogesterone + H+ + NADH  (endoplasmic reticulum)
   Genes: LOC100772588 or LOC100770922

49. Cytochrome P450 17A1 (P45017A2r_cho)
   17alpha-Hydroxypregnenolone + NADPH + O2 => Acetate + Dehydroepiandrosterone + H2O + NADP+  (endoplasmic reticulum)
   Genes: LOC100758683 and Por

50. Steryl-sulfatase (STS2r), EC 3.1.6.2
   Estrone 3-sulfate + H2O => Estrone cytosol + H+ + Sulfate  (endoplasmic reticulum)

51. UDP-glucuronosyltransferase 1-10 precursor, microsomal (UGT1A10r), EC 2.4.1.17
   Bilirubin cytosol + 2 H+ + UDP-D-glucuronate <=> Bilirubin monoglucuronide + UDP  (endoplasmic reticulum)
   Genes: LOC100755423

52. UDP-glucuronosyltransferase 1-10 precursor, microsomal (UGT1A2r), EC 2.4.1.95
   Bilirubin cytosol + 2 UDP-D-glucuronate => Bilirubin beta-diglucuronide + 2 UDP  (endoplasmic reticulum)

53. UDP-glucuronosyltransferase 1-10 precursor, microsomal (UGT1A7r), EC 2.4.1.17
   3alpha-Hydroxy-5beta-androstan-17-one + UDP-D-glucuronate => Etiocholan-3alpha-ol-17-one 3-glucuronide + UDP  (endoplasmic reticulum)
   Genes: LOC100763538

54. UDP-glucuronosyltransferase 1-10 precursor, microsomal (UGT1A8r), EC 2.4.1.17
   Estriol c + UDP-D-glucuronate => 16-Glucuronide-estriol + UDP  (endoplasmic reticulum)
   Genes: LOC100763538

55. Testosterone sulfotransferase (TSTSTERONESULT)
   3'-Phosphoadenylyl sulfate + Tststerone c => H+ + Adenosine 3',5'-bisphosphate + Tststerones c  (cytosol)
   Genes: LOC100753164 or LOC100751624 or LOC100751331 or LOC100751913

56. Aldo-keto reductase family 1, member C1 (chlordecone reductase; 3-alpha hydroxysteroid dehydrogenase, type I; dihydrodiol dehydrogenase 4) (AKR1C1), EC 1.1.1.149
   H+ + NADPH + Prgstrn c => 20alpha-Hydroxyprogesterone + NADP+  (cytosol)
   Genes: LOC100770100

57. Steroid sulfotransferase (CHSTEROLSULT), EC 2.8.2.2
   Chsterol c + 3'-Phosphoadenylyl sulfate => Cholesterol sulfate + H+ + Adenosine 3',5'-bisphosphate  (cytosol)
   Genes: Sult2b1

58. Steryl-sulfatase (STS3), EC 3.1.6.2
   Cholesterol sulfate + H2O => Chsterol c + H+ + Sulfate  (cytosol)

59. Estrogen sulfotransferase (ESTSULT), EC 2.8.2.4
   Estrone cytosol + 3'-Phosphoadenylyl sulfate => Estrone 3-sulfate + H+ + Adenosine 3',5'-bisphosphate  (cytosol)
   Genes: LOC100769643

60. Steryl-sulfatase (STS2), EC 3.1.6.2
   Estrone 3-sulfate + H2O => Estrone cytosol + H+ + Sulfate  (cytosol)

61. Testicular 17-beta-hydroxysteroid dehydrogenase (HSD17B1), EC 1.1.1.51, 1.1.1.62
   Estrone cytosol + H+ + NADPH <=> Estradiol c + NADP+  (cytosol)
   Genes: Hsd17b1 or Hsd17b8

62. 3 beta-hydroxysteroid dehydrogenase/delta 5-->4-isomerase type I (HSD3B11), EC 5.3.3.1
   NAD+ + Prgnlone c => H+ + NADH + Prgstrn c  (cytosol)
   Genes: 103163008 or LOC100770922

63. Steroid sulfotransferase (PRGNLONESULT), EC 2.8.2.2
   3'-Phosphoadenylyl sulfate + Prgnlone c => H+ + Adenosine 3',5'-bisphosphate + Pregnenolone sulfate  (cytosol)

64. Steryl-sulfatase (STS4), EC 3.1.6.2
   H2O + Pregnenolone sulfate => H+ + Prgnlone c + Sulfate  (cytosol)